Left side:
- 1,2-di-(9Z,12Z-octadecadienoyl)-sn-glycero-3-phosphocholine [1,2-di-[(9Z,12Z)-octadecadienoyl]-sn-glycero-3-phosphocholine]: CHEBI:42027; formula C44H80NO8P, charge 0; SMILES CCCCC/C=C\C/C=C\CCCCCCCC(=O)OC[C@H](COP(=O)([O-])OCC[N+](C)(C)C)OC(=O)CCCCCCC/C=C\C/C=C\CCCCC
- 1-tetradecanoyl-sn-glycero-3-phosphocholine [1-myristoyl-sn-glycero-3-phosphocholine]: CHEBI:64489; formula C22H46NO7P, charge 0; SMILES CCCCCCCCCCCCCC(=O)OC[C@@H](O)COP(=O)([O-])OCC[N+](C)(C)C
Right side:
- 1-tetradecanoyl-2-(9Z,12Z-octadecadienoyl)-sn-glycero-3-phosphocholine [1-tetradecanoyl-2-[(9Z,12Z)-octadecadienoyl]-sn-glycero-3-phosphocholine]: CHEBI:86094; formula C40H76NO8P, charge 0; SMILES CCCCC/C=C\C/C=C\CCCCCCCC(=O)O[C@H](COC(=O)CCCCCCCCCCCCC)COP(=O)([O-])OCC[N+](C)(C)C
- 1-(9Z,12Z)-octadecadienoyl-sn-glycero-3-phosphocholine [1-linoleoyl-sn-glycero-3-phosphocholine]: CHEBI:28733; formula C26H50NO7P, charge 0; SMILES CCCCC/C=C\C/C=C\CCCCCCCC(=O)OC[C@@H](O)COP(=O)([O-])OCC[N+](C)(C)C
Reaction SMILES (left to right): CCCCC/C=C\C/C=C\CCCCCCCC(=O)OC[C@H](COP(=O)([O-])OCC[N+](C)(C)C)OC(=O)CCCCCCC/C=C\C/C=C\CCCCC.[H][C@@](O)(COC(=O)CCCCCCCCCCCCC)COP(=O)([O-])OCC[N+](C)(C)C>>CCCCC/C=C\C/C=C\CCCCCCCC(=O)O[C@H](COC(=O)CCCCCCCCCCCCC)COP(=O)([O-])OCC[N+](C)(C)C.CCCCC/C=C\C/C=C\CCCCCCCC(=O)OC[C@@H](O)COP(=O)([O-])OCC[N+](C)(C)C
Status: approved, chemically balanced.

Literature: PMID:22941046

These participants make up RHEA:67436: 1,2-di-(9Z,12Z-octadecadienoyl)-sn-glycero-3-phosphocholine + 1-tetradecanoyl-sn-glycero-3-phosphocholine = 1-tetradecanoyl-2-(9Z,12Z-octadecadienoyl)-sn-glycero-3-phosphocholine + 1-(9Z,12Z)-octadecadienoyl-sn-glycero-3-phosphocholine
